Pathway figure: In the IPA data software the disease and function analysis of the RNA sequencing data from Primbio
Paper: Analysis of Differential Gene Expression and Core Canonical Pathways Involved in the Epithelial to Mesenchymal Transition of Triple Negative Breast Cancer Cells by Ingenuity Pathway Analysis. Elizabeth Cagle, et al. Comput Mol Biosci. 2023 Jun 22;13(2). PMC10398793, F4
Automatic matches of the figure's words to Homo sapiens gene names (unchecked): E2F1, ESRRA, DUSP6, FOXO1, CXCL8, BECN1, GSK3B, H1-2, HIF1A, CP, MYC, MTOR, MAP1LC3A, MAPK1, MAPK12, HSF1

Caption: In the IPA data software the disease and function analysis of the RNA sequencing data from Primbio. Each one of these genes is known to be involved in cellular proliferation of breast cancer. These are the top three canonical pathway that are involved with cell proliferation with genes in common. The comparison of each gene and its known function is stated, in this case all the genes are decreasing cell proliferation (Table 3)
